Pathway figure: PI3K/Akt/mTOR signaling pathway and targeted therapy for glioblastoma
Paper: PI3K/Akt/mTOR signaling pathway and targeted therapy for glioblastoma. Xiaoman Li, et al. Oncotarget. 2016 May 31;7(22):33440-33450. PMC5078108, F1
Possible Homo sapiens genes, matched automatically to the figure's text: PTEN, GRB2, PDK1, PDK2, MDM2, GIP, GSK3B, TSC2, TSC1, BAD, BAX, RHEB

Caption: Upon relevant ligand binding, RTK, such as EGFR, is activated and subsequently inducing a series of cascade reaction. First, the regulator subunits of PI3K, p85, dimerize and release its catalytic subunit p110. p110 enables the membrane protein PIP2 to phosphorylate into PIP3. PIP3 begins to recruit the downstream Akt to inner membranes and phosphorylated the serine/threonine kinase (Thr308 and Ser473) sites by phosphoinositide-dependent kinase 1/2 (PDK1/2). Activated Akt is involved in the downstream mTORC1 mediated response to biogenesis of protein and ribosome. Besides that, activated Akt is also involved in the regulation of cell cycle and pro-apoptotic and anti-apoptotic factors mediated choices of cell apoptosis and survival. Additionally, it is also involved in the NFκB/MDR1 mediated drug resistance.
